MNXR207228: reaction in the MetaNetX namespace

Reaction: (2S)-hydroxybutanoate [side 1] + 2-oxoglutarate [side 2] = (2S)-hydroxybutanoate [side 2] + 2-oxoglutarate [side 1]
Mass and charge balanced. Transport between compartments.
Compounds:
- (2S)-hydroxybutanoate (MNXM1363881; chebi:73709), C4H7O3, charge -1, SMILES CC[C@H](O)C(=O)[O-]
- 2-oxoglutarate (MNXM1368744; chebi:16810), C5H4O5, charge -2, SMILES O=C([O-])CCC(=O)C(=O)[O-]

The same reaction in each source database:
- VMH r2109: 2-Hydroxybutyrate [cytosol] + 2-Oxoglutarate [extracellular] => 2-Oxoglutarate [cytosol] + 2-Hydroxybutyrate [extracellular]
